Ubiquinone synthesis: reactions of human microbiome metabolites

Source: MiMeDB, the Microbial Metabolites Database

Reactions (main precursor => main product)
4-Hydroxyphenylpyruvic acid => Hydroxyphenyllactic acid; type: 3- (4-hydroxyphenyl-)lactate formation; found in 1 microbe; source KEGG; VMH
3-Decaprenyl-4-Hydroxybenzoate => 3,4-dihydroxy-5-all-trans-decaprenylbenzoate; type: hydroxylation of 3-decaprenyl-4-hydroxybenzoate (nadh); found in 1 microbe; source VMH
3-Decaprenyl-4-Hydroxybenzoate => 3,4-dihydroxy-5-all-trans-decaprenylbenzoate; type: hydroxylation of 3-decaprenyl-4-hydroxybenzoate (nadph); found in 1 microbe; source VMH
Coenzyme A => 4-hydroxybenzoyl-CoA; type: 4-hydroxybenzoyl coenzyme a formation; found in 1 microbe; source KEGG; VMH
4-hydroxybenzoyl-CoA => 4-Hydroxybenzoic acid; type: 4-hydroxybenzoate formation; found in 1 microbe; source KEGG; VMH